xylogalacturonan biosynthesis

Organisms with evidence: Arabidopsis thaliana
Source: MetaCyc

Reaction steps:
1. a homogalacturonan + UDP-α-D-xylose => a xylogalacturonan + UDP + H+ (EC 2.4.2.41; RXN-9589)
   enzyme: xylogalacturonan β-1,3-xylosyltransferase [Arabidopsis thaliana], encoded by XGD1 (At5g33290); located in Golgi apparatus

Genes (1): XGD1

Identifier: PWY-5980
Pathway class: Primary Cell Wall; Polysaccharide Biosynthesis
Expected taxonomic range: Viridiplantae
